A KEGG ortholog group

## Functional classification
- KEGG Orthology (KO) > Brite Hierarchies > Protein families: genetic information processing > Chromosome and associated proteins
- Enzymes > 6. Ligases > 6.2  Forming carbon-sulfur bonds > 6.2.1  Acid-thiol ligases > 6.2.1.1  acetate---CoA ligase
- Chromosome and associated proteins > Eukaryotic type > Histone modification proteins > HDAC complexes > Other HDAC associated proteins

The ortholog described above: disco-interacting protein 2 homolog A
KEGG ortholog K24907
Symbol: DIP2A
EC: 6.2.1.1

## Genes in model organisms
- Homo sapiens (human): DIP2A
- Mus musculus (house mouse): Dip2a
- Rattus norvegicus (rat): Dip2a
- Danio rerio (zebrafish): dip2a

## Cross-references
- GO: 0003987

## References
- Gardiner K et al. Annotation of human chromosome 21 for relevance to Down syndrome: gene structure and expression analysis. Genomics 79:833-43 (2002) PMID:12036298
